ZNF143: innate immunity interactions
Curated in InnateDB. Organism: Homo sapiens.

ZNF143 interacts with CHD8 (physical association). anti bait coimmunoprecipitation, epithelial cell, cervical cancer cell line, PMID 17938208; affinity chromatography technology, PMID 17938208
ZNF143 interacts with IRF3 (physical association). chromatin immunoprecipitation assays, epithelial cell, cervical cancer cell line, PMID 17938208
ZNF143 interacts with IRF3 (transcriptional regulation). electrophoretic mobility shift assay, epithelial cell, cervical cancer cell line, PMID 11724783
ZNF143 interacts with LSM2 (physical association; LSM2 dna). chromatin immunoprecipitation assays, epithelial cell, cervical cancer cell line, PMID 17938208
ZNF143 interacts with RELA (physical association; ZNF143 dna). chromatin immunoprecipitation assays, epithelial cell, cervical cancer cell line, PMID 14527995
ZNF143 interacts with SNRPA (physical association; SNRPA dna). chromatin immunoprecipitation assays, epithelial cell, cervical cancer cell line, PMID 17938208